Pathway figure: Wnt signaling in hematopoietic stem cells and early B cell development
Paper: Wnt signaling in multiple myeloma: a central player in disease with therapeutic potential. Ingrid Spaan, et al. J Hematol Oncol. 2018;11:67. PMC5960217, F3
Automatic matches of the figure's words to Homo sapiens gene names (unchecked): PREB, CD24, FZD9

Caption: Wnt signaling in hematopoietic stem cells and early B cell development. Wnt signaling is essential for HSC self-renewal capacity and is also active in precursor cells from fraction A. Fraction B pro-B cells, that undergo IgH rearrangement, have an active Wnt pathway and express high levels of LEF1 and Fzd9. Also, large pre-B cells from fraction C that greatly expand their population express LEF1 and Fzd9 and have an active Wnt pathway. Small pre-B cells from fraction D stop proliferating and start rearranging IgL genes. Upon expression of IgM, Wnt pathway activity is expected to be terminated
